Curated chemical-gene interactions, Comparative Toxicogenomics Database
Organism: Mus musculus

Interactions in context:
- [the compound co-treated with Cisplatin] results in increased expression of CASP3 protein (PMID 24676941)
- [the compound co-treated with Cisplatin] results in decreased expression of PTGS2 protein (PMID 24676941)

Effects on cell and tissue processes:
- the compound promotes the reaction [Cisplatin results in increased apoptotic process], in Colon, Cell Line, Tumor (PMID 24676941)

Compound: 5-aminoisoquinoline (MeSH C549098)
